Vps54 mouse PMID:32345721
GO-CAM causal activity model. Organism: Mus musculus.
Gene products: Vps54

Activities:
1. activity of Vps54 [mutant phenotype: PMID 32345721]
   occurs in: spinal cord [PMID 32345721]
   part of: response to antibiotic [PMID 32345721]

2. activity of Vps54 [mutant phenotype: PMID 32345721]
   part of: limb development [PMID 32345721]

3. activity of Vps54 [mutant phenotype: PMID 32345721]
   part of: neuron apoptotic process [PMID 32345721]

4. activity of Vps54 [mutant phenotype: PMID 32345721]
   part of: protein targeting to lysosome [PMID 32345721]

5. activity of Vps54 [mutant phenotype: PMID 32345721]
   part of: sphingolipid catabolic process [PMID 32345721]

6. activity of Vps54 [mutant phenotype: PMID 32345721]
   part of: protein targeting to ER [PMID 32345721]